Type: protein
Organism: Homo sapiens

Curated causal relations that act on it:
CDK1 (Cyclin-dependent kinase 1) up-regulates the activity of [this protein] by phosphorylation at Ser1881 (SPPSGLWsPAYASH).
  Evidence (PMID 8672508; in vitro): In vitro phosphorylation of GST fusion protein containing the carboxyl-terminal domain of gp210 by cyclin B-p34cdc2 protein kinase generates a phosphopeptide that comigrates with a mitosis-specific phosphopeptide. Ser1880 Is the Mitotic Phosphorylation Site of Gp210.

Regulated entity: NUP210
Identifier: Q8TEM1
Protein name: Nuclear pore membrane glycoprotein 210